Pathway figure: A model for NOS-mediated induction of BFTZ-F1 expression during Drosophila metamorphosis
Paper: Nitric oxide directly regulates gene expression during Drosophila development: need some gas to drive into metamorphosis?. Naoki Yamanaka, et al. Genes Dev. 2011 Jul 15;25(14):1459-1463. PMC3143935, F1
Candidate Drosophila melanogaster genes, from OCR of the figure and alias matching: pg, Nos, nanos

Caption: A model for NOS-mediated induction of βFTZ-F1 expression during Drosophila metamorphosis. In the PG (pink), NOS-mediated production of NO prevents E75 function as a suppressor of DHR3, allowing DHR3 to induce βFTZ-F1 expression. βFTZ-F1 in turn promotes ecdysteroidogenesis, at least in part through the induction of ecdysteroidogenic enzymes. In peripheral tissues (yellow), 20E induces expression of both E75 and DHR3. E75 prevents DHR3 function when the hemolymph 20E titer is high, and 20E-mediated NOS repression through a nongenomic pathway might also be at work to fully potentiate E75 function. Upon decline of the 20E level, E75 quickly degrades to liberate accumulated DHR3, allowing it to induce βFTZ-F1 expression. Restored NOS function may further block residual E75 to prevent DHR3 function. Transiently expressed βFTZ-F1 during midprepupal stage is necessary for the response of peripheral tissues to the next surge of 20E titer, which promotes metamorphosis throughout the animal body.
